Danazol
Rattus norvegicus, Comparative Toxicogenomics Database, MeSH D003613

Danazol results in decreased expression of protein:
- Fshb, Lhb (PMID 3088269)

Danazol results in decreased expression of mRNA:
- Ace2 (PMID 32808185)

Danazol results in increased expression of mRNA:
- Tmprss2 (PMID 32808185)

Interactions in context:
- [peginterferon alfa-2a co-treated with Ribavirin co-treated with Danazol] results in decreased expression of IL10 mRNA (PMID 18007553)
- [peginterferon alfa-2a co-treated with Ribavirin co-treated with Danazol] results in decreased expression of IL6 mRNA (PMID 18007553)
- [peginterferon alfa-2a co-treated with Ribavirin co-treated with Danazol] results in decreased expression of TNF mRNA (PMID 18007553)

Effects on cell and tissue processes:
- Danazol results in decreased spermatogenesis, in Spermatocytes (PMID 3088269)
